Pyruvate decarboxylation complex, PDC6 variant
Organism: Saccharomyces cerevisiae S288C
Complex Portal accession: CPX-26772
Assembly: Homotetramer

Minor pyruvate decaroboxylase complex (see also CPX-26770 and CPX-26771). Responsible for catalyzing the nonoxidative conversion of pyruvate to acetaldehyde (the direct precursor to ethanol) and carbon dioxide during alcoholic fermentation. Also involved in the decarboxylation of the more complex 2-oxo acids, primarily amino acids, which involves transamination to 2-oxo acids (step 1), and the reduction of resulting aldehydes to alcohols (step 3). Pyruvate decarboxylases are key biocatalysts in chemoenzymatic synthesis, used both in fermentation processes and in vitro applications, including the production of ephedrine, vitamin E, and phenylethanol (rose aroma).

Properties: Forms a compact homotetramer organized as a dimer of dimers with 2-fold symmetry. Within each dimer, subunit contacts involve residues from the alpha and gamma domains, whereas interdimer contacts within the tetramer occur predominantly between the beta domains.

Gene Ontology: pyruvate fermentation to ethanol (GO:0019655); aromatic amino acid family catabolic process to alcohol via Ehrlich pathway (GO:0000949); pyruvate decarboxylase activity (GO:0004737); catalytic complex (GO:1902494); cytoplasm (GO:0005737); nucleus (GO:0005634)

Components:
magnesium(2+) (CHEBI:18420), 4 copies
thiamine(1+) diphosphate(3-) (CHEBI:58937), 4 copies
PDC6 (Pyruvate decarboxylase isozyme 3, UniProt P26263), 4 copies

EC: 4.1.1.74, 4.1.1.72, 4.1.1.43
Rhea reactions: RHEA:45484, RHEA:21108, RHEA:54368, RHEA:50312, RHEA:55072, RHEA:14185, RHEA:18017, RHEA:54356
Evidence: biological system reconstruction evidence based on paralogy evidence used in manual assertion (ECO:0005546)
References: PMID 9655924, PMID 26253003, PMID 18281432